Ligand: indacaterol
Type: synthetic organic, approved drug

Targets:
- β1-adrenoceptor [ADRB1] (agonist; pEC50 8.9-9.0; human; PMID 40887869)
- β1-adrenoceptor [ADRB1] (agonist; pKi 6.3-6.7; human; PMID 22932315, 16434564, 40887869)
- β2-adrenoceptor [ADRB2] (agonist; pEC50 8.1-9.3; human; PMID 16434564, 40887869)
- β2-adrenoceptor [ADRB2] (agonist; pKi 7.4-7.9; human; PMID 22932315, 16434564, 40887869, 23131596)
- β3-adrenoceptor [ADRB3] (agonist; pEC50 6.7-8.8; human; PMID 22588259, 16434564, 23131596)
- β3-adrenoceptor [ADRB3] (agonist; pKi 5.5; human; PMID 16434564)